WT1: pathway-derived functional interactions
Reactome functional interaction network. Organism: Homo sapiens.

- WT1 acts on [expression control, same complex, shared input] NR5A1.
- WT1 acts on [expression control] ABCB1, BCL2, CAT, CCN2, CDH1, CIAO1, CYP27B1, GLYAT, IGF1R, IGF2, IL2RB, MDK, ODC1, PLXNA1, RARA, RPL10, SLC25A21, SLC6A6, SOD1, TGFB1, THBS1, TP53, UBE2I.
- WT1 is acted on by [expression control] CTBP2, EGR1, ETV4, NFKB1, RELA, SUZ12.
- WT1 is functionally linked, without direction, to [same complex, shared input] GATA4, TP73, ZFPM2.